EC 2.4.1.194: 4-hydroxybenzoate 4-O-beta-D-glucosyltransferase (BRENDA)
Reaction: UDP-glucose + 4-hydroxybenzoate = UDP + 4-(beta-D-glucosyloxy)benzoate
Class: Transferases > Glycosyltransferases > Hexosyltransferases
Synonyms: HBA glucosyltransferase, p-hydroxybenzoate glucosyltransferase, PHB glucosyltransferase, PHB-O-glucosyltransferase, UDP-glucose:4-(beta-D-glucopyranosyloxy)benzoic acid glucosyltransferase, uridine diphosphoglucose-4-hydroxybenzoate glucosyltransferase
KEGG pathways: Ubiquinone and other terpenoid-quinone biosynthesis

Protein:
- Lithospermum erythrorhizon, Pinus densiflora [Bechthold 1991, Katsumata 1989, Yazaki 1995, Gaisser 1996, Li 1997]
- brassinolide in culture medium decreases enzyme activity; Onosma paniculata [Yang 2003]
- the used cell line is induced from the root of Lithospermum erythrorhizon plants, cell line 622-46. A 4fold enhancement of shikonin (secondary metabolite) production is observable after a gamma radiation at the callus at 16 Gy. When the activity of p-hydroxybenzoic acid geranyltransferase is high with low activity of p-hydroxylbenzoic acid glucosyltransferase, the process of shikonin biosynthesis is boosted.; Lithospermum erythrorhizon [Chung 2006]

Natural substrates and products:
- enhanced shikonin formation induced by brassinoide involves regulation of this key enzyme; Onosma paniculata [Yang 2003]
- key step in the shikonin biosynthesis; Lithospermum erythrorhizon [Yazaki 1995]
- probably control of activity during pine pollen germination; Pinus densiflora [Katsumata 1989]

Substrates and products:
- UDPglucose + 4-hydroxybenzoate => UDP + 4-(beta-D-glucosyloxy)benzoate; Lithospermum erythrorhizon, Pinus densiflora [Bechthold 1991, Katsumata 1989]
- UDPglucose + 4-nitrophenol -> UDP + 4-nitrophenyl O-beta-D-glucoside; Lithospermum erythrorhizon [Bechthold 1991]

Metals and ions:
- Mg2+ has no effect; Pinus densiflora [Katsumata 1989]
- no metal ions required; Lithospermum erythrorhizon, Pinus densiflora [Bechthold 1991, Katsumata 1989]
- Ca2+ (50% increase of activity at 0.3 mM); Pinus densiflora [Katsumata 1989]

Activators (+):
- EDTA (60% increase of activity at 0.1 mM, probably due to removal of heavy metal ions); Pinus densiflora [Katsumata 1989]

Inhibitors (-):
- 2-hydroxybenzoic acid; Pinus densiflora [Katsumata 1989]
- 3-Hydroxybenzoic acid (competitive inhibition); Pinus densiflora [Katsumata 1989]
- 4-(beta-D-glucosyloxy)benzoate (non competitive inhibition with respect to both 4-hidroxybenzoic acid and UDP); Lithospermum erythrorhizon [Bechthold 1991]
- 4-coumaric acid; Pinus densiflora [Katsumata 1989]
- 4-hydroxybenzoic acid; Pinus densiflora [Katsumata 1989]
- Ca2+ (weak effect); Lithospermum erythrorhizon [Bechthold 1991]
- Co2+ (strong inhibition at 1 mM and 10 mM); Lithospermum erythrorhizon [Bechthold 1991]
- Cu2+ (strong inhibition at 1 mM and 10 mM); Lithospermum erythrorhizon [Bechthold 1991]
- EDTA (negative influence on activity at 10 mM, but reversible); Lithospermum erythrorhizon [Bechthold 1991]
- Fe2+ (strong inhibition at 1 mM and 10 mM); Lithospermum erythrorhizon [Bechthold 1991]
- gallic acid (competitive inhibition); Pinus densiflora [Katsumata 1989]
- Mg2+ (weak effect); Lithospermum erythrorhizon [Bechthold 1991]
- Mn2+ (weak effect); Lithospermum erythrorhizon [Bechthold 1991]
- Ni2+ (strong inhibition at 1 mM and 10 mM); Lithospermum erythrorhizon [Bechthold 1991]
- UDP (non competitive inhibition with respect to 4-hydroxybenzoic acid, competitive inhibitor with respect to UDPglucose); Lithospermum erythrorhizon [Bechthold 1991]
- vanillic acid (competitive inhibition); Pinus densiflora [Katsumata 1989]
- Zn2+ (strong inhibition at 1 mM and 10 mM); Lithospermum erythrorhizon [Bechthold 1991]

Ki:
- 0.4 mM for 3-Hydroxybenzoic acid; Pinus densiflora [Katsumata 1989]
- 0.7 mM for gallic acid; Pinus densiflora [Katsumata 1989]
- 1.3 mM for vanillic acid; Pinus densiflora [Katsumata 1989]
- 3.1 mM for 2-hydroxybenzoic acid; Pinus densiflora [Katsumata 1989]
- 5 mM for 4-coumaric acid; Pinus densiflora [Katsumata 1989]

KM:
- 0.24 mM for UDPglucose; Pinus densiflora [Katsumata 1989]
- 0.264 mM for 4-hydroxybenzoate; Lithospermum erythrorhizon [Bechthold 1991]
- 0.268 mM for UDPglucose; Lithospermum erythrorhizon [Bechthold 1991]
- 0.6 mM for 4-nitrophenol; Lithospermum erythrorhizon [Bechthold 1991]
- 2.9 mM for 4-hydroxybenzoate; Pinus densiflora [Katsumata 1989]

Specific activity:
- activity is regulated by white light in cell suspension cultures; Lithospermum erythrorhizon [Gaisser 1996]
- 0.00192 µmol/min/mg; Lithospermum erythrorhizon [Bechthold 1991]
- 0.002196 µmol/min/mg (the activity of p-hydroxylbenzoic acid glucosyltransferase decreases from 0.002586 micromol/min/mg to 0.002196 micromol/min/mg at 16 Gy of gamma radiation. Samples are taken two weeks after radiation.); Lithospermum erythrorhizon [Chung 2006]
- 0.002292 µmol/min/mg (the activity of p-hydroxylbenzoic acid glucosyltransferase decreases from 0.002586 micromol/min/mg to 0.002292 micromol/min/mg at 2 Gy of gamma radiation. Samples are taken two weeks after radiation.); Lithospermum erythrorhizon [Chung 2006]
- 0.002586 µmol/min/mg (the activity of p-hydroxylbenzoic acid glucosyltransferase decreases from 0.002586 micromol/min/mg to 0.002292 micromol/min/mg at 2 Gy of gamma radiation. Samples are taken two weeks after radiation.); Lithospermum erythrorhizon [Chung 2006]
- 2.94 µmol/min/mg; Lithospermum erythrorhizon [Li 1997]

Localisation:
- cytoplasm; Lithospermum erythrorhizon [Yazaki 1995]

Source tissue:
- callus; Lithospermum erythrorhizon [Chung 2006]
- callus (cell culture); Lithospermum erythrorhizon [Bechthold 1991]
- pollen; Pinus densiflora [Katsumata 1989]

Subunits:
- monomer (1 * 51000, SDS-PAGE); Lithospermum erythrorhizon [Li 1997]

Molecular weight:
- 33000 Da (apparent, from gel filtration); Pinus densiflora [Katsumata 1989]
- 47500 Da (apparent, from gel filtration); Lithospermum erythrorhizon [Bechthold 1991]
- 51000 Da (1 * 51000, SDS-PAGE); Lithospermum erythrorhizon [Li 1997]

pH optimum:
- 7.5; Pinus densiflora [Katsumata 1989]
- 7.8; Lithospermum erythrorhizon [Bechthold 1991]

pH range:
- 6.6-8.6 (half-maximal activity at pH 6.6 and 8.6); Lithospermum erythrorhizon [Bechthold 1991]

Temperature optimum:
- 30 °C (assay at); Pinus densiflora [Katsumata 1989]
- 37 °C (assay at); Lithospermum erythrorhizon [Li 1997]
- 45 °C; Lithospermum erythrorhizon [Bechthold 1991]

Stability:
- dithiothreitol stabilizes at 1-10 mM; Lithospermum erythrorhizon [Bechthold 1991]
- phenylmethylsulfonyl fluoride stabilizes at 0.02-1 mM; Lithospermum erythrorhizon [Bechthold 1991]

Storage:
- -20°C, 0.05 M Tris-HCl, 1 mM DTT, 0.02 mM phenylmethylsulfonyl fluoride, pH 7.6, 3 months, 10% loss of activity; Lithospermum erythrorhizon [Bechthold 1991]
- 4-8°C, 0.01 M Tris-HCl, pH 7.2, 15 days, 76% loss of activity; Lithospermum erythrorhizon [Bechthold 1991]

Purification:
- partial; Pinus densiflora [Katsumata 1989]
- partial, using ammonium sulfate precipitation and chromatography on DEAE-Sepharose and phenyl-Sepharose; Lithospermum erythrorhizon [Bechthold 1991]
- using gel filtration followed by hydroxyapatite and HiTrap blue affinity chromatography; Lithospermum erythrorhizon [Li 1997]

Names used:
- PHB glucosyltransferase; Lithospermum erythrorhizon [Chung 2006]

References:
[Bechthold 1991] Bechthold, A.; Berger, U.; Heide, L. Partial purification, properties, and kinetic studies of UDP-glucose:p-hydroxybenzoate glucosyltransferase from cell cultures of Lithospermum erythrorhizon (1991), Arch. Biochem. Biophys., 288, 39-47.
[Katsumata 1989] Katsumata, T.; Shige, H.; Ejiri, S. Biochemical studies on pollen. Part XXXIV. UDP-glucose:4-(beta-D-glucopyranosyloxy)benzoic acid glucosyltransferase from the pollen of Pinus densiflora (1989), Phytochemistry, 28, 359-362.
[Yazaki 1995] Yazaki, K.; Inushima, K.; Kataoka, M.; Tabata, M. Intracellular localization of UDPG:p-hydroxybenzoate glucosyltransferase and its reaction product in Lithospermum cell cultures (1995), Phytochemistry, 38, 1127-1130.
[Gaisser 1996] Gaisser, S.; Heide, L. Inhibition and regulation of shikonin biosynthesis in suspension cultures of Lithospermum (1996), Phytochemistry, 41, 1065-1072.
[Li 1997] Li, S.M.; Wang, Z.X.; Heide, L. Purification of UDP-glucose:4-hydroxybenzoate glucosyltransferase from cell cultures of Lithospermum erythrorhizon (1997), Phytochemistry, 46, 27-32.
[Yang 2003] Yang, Y.H.; Huang, J.; Ding, J. Interaction between exogenous brassinolide, IAA and BAP in secondary metabolism of cultured Onosma paniculatum cells (2003), Plant Growth Regul., 39, 253-261.
[Chung 2006] Chung, B.Y.; Lee, Y.; Baek, M.; Kim, J.; Wi, S.G.; Kim, J. Effects of low-dose gamma-irradiation on production of shikonin derivatives in callus cultures of Lithospermum erythrorhizon S (2006), Radiat. Phys. Chem., 75, 1018-1023.